PPIE (peptidylprolyl isomerase E (cyclophilin E))
Signalling relations curated in SPIKE. Organism: Homo sapiens.

Upstream: ATR regulates (effect not stated) PPIE by phosphorylation. Stokes et al (Comb Lab) [Stokes 2007, PMID 18077418]
Interacts with: KMT2A (Y2H) [PMID 11313484, 12829790, 17145710]; PHYHIP (IP) [PMID 16169070]; XAB2 (IP) [PMID 16189514]